GREP1 (Homo sapiens): relations recorded in Comparative Toxicogenomics Database
This database curates links between chemicals and genes. Its gene-to-gene pairs are inferred by rule, often only because both genes are linked to the same chemical, so the cited papers may not show a direct effect.

GREP1 controls expression of HOXB3 [PMID 34652879].
GREP1 is affected by N,N-diethyl-m-toluamide [PMID 28991164]; aristolochic acid A [PMID 33212167]; bisphenol A [PMID 31715268]; fipronil [PMID 28991164]; triclosan [PMID 30510588].
GREP1 is in a complex with HOXB3.